TLE-Histone H3 complex

Organism: Homo sapiens

Subunits:
Histone H3.1 (HIST1H3A, UniProt P68431). Core component of nucleosome. Nucleosomes wrap and compact DNA into chromatin, limiting DNA accessibility to the cellular machineries which require DNA as a template. Histones thereby play a central role in transcription regulation, DNA repair, DNA replication and chromosomal stability. DNA accessibility is regulated via a complex set of post-translational modifications of histones, also called histone code, and nucleosome remodeling.
Transducin-like enhancer protein 2 (TLE2, UniProt Q04725). Transcriptional corepressor that binds to a number of transcription factors. Inhibits the transcriptional activation mediated by CTNNB1 and TCF family members in Wnt signaling. The effects of full-length TLE family members may be modulated by association with dominant-negative AES (By similarity).
Transducin-like enhancer protein 3 (TLE3, UniProt Q04726). Transcriptional corepressor that binds to a number of transcription factors. Inhibits the transcriptional activation mediated by CTNNB1 and TCF family members in Wnt signaling. The effects of full-length TLE family members may be modulated by association with dominant-negative AES (By similarity).